HSPA6 (heat shock 70kDa protein 6 (HSP70B))
Signalling relations curated in SPIKE. Organism: Homo sapiens.

- Upstream: ATR regulates (effect not stated) HSPA6 by phosphorylation. QIN [Mu 2007, PMID 17478428]
- Interacts with: TAB1 (Y2H) [PMID 14743216, 17145710]; MAP3K14 (Y2H) [PMID 14743216, 17145710]; TNFRSF1B (Y2H) [PMID 14743216, 17145710]; TNFRSF1A (Y2H) [PMID 14743216, 17145710]; NFKB1 (IP) [PMID 14743216]; NFKB2 (Y2H) [PMID 14743216, 17145710]; MAP3K1 (Y2H) [PMID 14743216, 17145710]; MAP3K3 (Y2H) [PMID 14743216, 17145710]; RIPK2 (Y2H) [PMID 14743216, 17145710]; REL (Y2H) [PMID 17145710]; RELB (Y2H) [PMID 14743216, 17145710]; IKBKG (Y2H) [PMID 14743216, 17145710]